New insights into the structure and function of an emerging drug target CysE
New insights into the structure and function of an emerging drug target CysE. Deepali Verma, et al. 3 Biotech. 2021 Aug;11(8):373. PMC8286910, F3

De novo cysteine biosynthesis pathway in bacteria and plants. The sulfide enters by the sulfur assimilation pathway through the reduction of sulfate into sulfide. L-cysteine is produced from L-serine in two steps. APS: adenosine 5ʹ-phosphosulfate; PAPS: 3ʹ-phosphoadenosine 5ʹ-phosphosulfate
